Pathway figure: Intracellular calcium regulates muscle atrophy via calpain regulated Ub-proteasome pathway and apoptosis
Paper: Role of defective Ca2+ signaling in skeletal muscle weakness: Pharmacological implications. Akanksha Agrawal, et al. J Cell Commun Signal. 2018 Dec;12(4):645-659. PMC6235775, F4
Automatic matches of the figure's words to Homo sapiens gene names (unchecked): CA1, CAT, BAX
